Pathway figure: Dysregulated PI3K/AKT signaling in oral squamous cell carcinoma: The tumor microenvironment and epigenetic modifiers as key drivers
Paper: Dysregulated PI3K/AKT signaling in oral squamous cell carcinoma: The tumor microenvironment and epigenetic modifiers as key drivers. VINOTHKUMAR VEERASAMY, et al. Oncol Res. 2025;33(8). PMC12308251, F2
Candidate Homo sapiens genes, from OCR of the figure and alias matching: FAP, P4HA2, ITGB2, ITGA5, LAMC2, L1CAM, THBS1, CCL18, SOAT1, E2F4, SOX11, PON3, NDRG2, SCARA5, FBXW7

Caption: The interplay between OSCC and the TME components with consequent activation of the PI3K/AKT pathway microenvironment. The TME, comprised of CAFs, TAMs, CAMs, ECM components, growth factors, and various cells and molecules, plays a pivotal role in the initiation and progression of OSCC. Interactions between various components of the TME, as well as with the tumor cells, facilitate the acquisition of hallmark abilities of cancer. CAF—Cancer-associated fibroblast; CCL18—Chemokine (C-C motif) ligand 18; EGF—Epidermal growth factor; FAP—Fibroblast activation protein; FERMT1—Fermitin family member 1; HGF—Hepatocyte growth factor; IGF-1—Insulin-like growth factor-1; ITGA5—Integrin α5; ITGB2—Integrin β2; LAMC2—Laminin gamma2; L1CAM—L1 Cell adhesion molecule; NGF—Nerve growth factor; P4HA2—Proline 4-hydroxylase2; PON3—Paraoxanase-3; SOAT1—Sterol O-acytransferase1; TAMs—Tumor-associated macrophages; THBS1—Thrombospondin-1; TROP2—Trophoblast cell surface antigen 2; TRPC1—Transient receptor potential canonical1; TSGs—Tumor suppressor genes; VEGF—Vascular endothelial growth factor. Created in BioRender.com
